Class: nuclear hormone receptor

Ligands:
1. Endogenous: tretinoin (agonist, full agonist, selective; pEC50 4.6; human; PMID 21068381)
2. Endogenous: retinol (agonist, full agonist, selective; pEC50 4.7; human; PMID 21068381)

Target: Testicular receptor 4
Family: 2C. Testicular receptors
Genes: human NR2C2; mouse Nr2c2; rat Nr2c2